Structural and pharmacological insights into cordycepin for neoplasms and metabolic disorders
Structural and pharmacological insights into cordycepin for neoplasms and metabolic disorders. Jinming Zhang, et al. Front Pharmacol. 2024;15:1367820. PMC11215060, F6

Cordycepin modulates lipid metabolism through the mediation of the AMPK pathway. (Note: FAS: Fatty Acid Synthase).

Automatic matches of the figure's words to Homo sapiens gene names (unchecked): ACACB, BCL2A1, ACACA, MUC1, MLYCD, FAS, FASN, MLXIPL, PRKAA1, PRKAA2, PRKAB1, PRKAB2, PRKAG1, PRKAG2, PRKAG3
